# STT3A, STT3, subunit of the oligosaccharyltransferase complex, homolog A (S. cerevisiae) (Macaca mulatta)

Lipid-related gene in the LIPID MAPS Proteome Database (LMP014939). Gene ID 717056. UniProt F6QL03.

Alternate names: dolichyl-diphosphooligosaccharide--protein glycosyltransferase subunit STT3A;
Map Location: chromosome:14
KEGG pathways: Metabolic pathways; N-Glycan biosynthesis; N-glycosylation by oligosaccharyltransferase; Protein processing in endoplasmic reticulum
GO function: dolichyl-diphosphooligosaccharide-protein glycotransferase activity (IEA)
GO process: co-translational protein modification (IEA); protein N-linked glycosylation via asparagine (ISS)
GO component: oligosaccharyltransferase complex (ISS)
Domains: Oligosaccharyl transferase, STT3 subunit